OptFlux repository model iAC560: *Galactose metabolism
Organism: Leishmania major strain Friedlin
13 reactions and 12 genes.

reaction | equation | compartment | EC | gene rule | PMID
dTDPglucose 4-epimerase | dTDPglucose <=> dTDP galactose | glycosome | 5.1.3.2 | LmjF33.2300 | -
galactokinase | ATP + D Galactose => ADP + alpha D Galactose 1 phosphate + H | glycosome | 2.7.1.6 | LmjF35.2740 | -
UTP-glucose-1-phosphate uridylyltransferase | D Glucose 1 phosphate + H + UTP <=> Diphosphate + UDPglucose | cytosol | 2.7.7.9 | LmjF18.0990 | -
alpha-glucosidase | H2O + Maltose => 2 alpha D glucose | cytosol | 3.2.1.20 | LmjF18.0090 | -
Raffinose fructohydrolase | H2O + Raffinose => D Fructose + Melibiose | cytosol | 3.2.1.26 | LmjF04.0310 or LmjF23.0880 or LmjF27.2340 or LmjF23.0870 | -
a-galactosidase (melibiose) | H2O + Melibiose => alpha D glucose + D Galactose | cytosol | 3.2.1.20 | LmjF18.0090 | -
Aldehyde reductase | D Galactose + H + Nicotinamide adenine dinucleotide phosphate reduced => Galactitol + NADP+ | cytosol | 1.1.1.21 | LmjF31.2880 | -
Sucrose 6-phosphate fructohydrolase | H2O + Sucrose 6 phosphate => D Fructose + alpha D Glucose 6 phosphate | cytosol | 3.2.1.26 | LmjF23.0880 or LmjF27.2340 or LmjF04.0310 or LmjF23.0870 | -
Stachyose fructohydrolase | H2O + Stachyose => D Fructose + D Gal alpha 1 6D Gal alpha 1 6D Glucose | cytosol | 3.2.1.26 | LmjF04.0310 or LmjF23.0880 or LmjF27.2340 or LmjF23.0870 | -
alpha-glucoside glucohydrolase | H2O + Sucrose => alpha D glucose + D Fructose | cytosol | 3.2.1.26 | LmjF04.0310 or LmjF23.0880 or LmjF27.2340 or LmjF23.0870 | -
Tagatose-6-phosphate kinase | ATP + D Tagatose 6 phosphate => ADP + H + D Tagatose 1 6 biphosphate | glycosome | 2.7.1.144 | LmjF02.0030 or LmjF25.2440 | -
UDPglucose 4-epimerase | UDPglucose <=> UDPgalactose | glycosome | 5.1.3.2 | LmjF33.2300 | -
UDPgalactopyranose mutase | UDPgalactose => UDP D galacto 1 4 furanose | cytosol | 5.4.99.9 | LmjF18.0200 | -